dotriacontanal (cpd24938) in ModelSEED biochemistry

formula C32H64O, charge 0, mass 464.0; SMILES CCCCCCCCCCCCCCCCCCCCCCCCCCCCCCCC=O; InChIKey NNZVKPZICXRDJI-UHFFFAOYSA-N

MetaCyc CPD-7881

Formed in:
- NADP + 1-dotriacontanol <=> NADPH + H+ + dotriacontanal (rxn36101, EC 1.1.1.71)
- NAD + 1-dotriacontanol <=> NADH + H+ + dotriacontanal (rxn36102, EC 1.1.1.71)
- O2 + 1-dotriacontanol => H2O2 + dotriacontanal (rxn37770)
Consumed in:
- H+ + dotriacontanal <=> CO + Hentriacontane (rxn28931)
- H2O + NADP + dotriacontanal => NADPH + 2 H+ + dotriacontanoate (rxn36542, EC 1.2.1.5)
- H2O + NAD + dotriacontanal => NADH + 2 H+ + dotriacontanoate (rxn36543, EC 1.2.1.5)